S Phase

Organism: Homo sapiens
Source: Reactome R-HSA-69242

Part of: Cell Cycle, Mitotic
Contains the pathways:
- Synthesis of DNA
- Ubiquitin-dependent degradation of Cyclin D
- Establishment of Sister Chromatid Cohesion
- Cyclin A:Cdk2-associated events at S phase entry

DNA synthesis occurs in the S phase, or the synthesis phase, of the cell cycle. The cell duplicates its hereditary material, and two copies of the chromosome are formed. As DNA replication continues, the E type cyclins shared by the G1 and S phases, are destroyed and the levels of the mitotic cyclins rise.

Members (sub-pathways included) (150): ADRM1, AKT1, AKT2, AKT3, ANAPC1, ANAPC10, ANAPC11, ANAPC15, ANAPC16, ANAPC2, ANAPC4, ANAPC5, ANAPC7, CABLES1, CCNA1, CCNA2, CCND1, CCNE1, CCNE2, CCNH, CDC16, CDC23, CDC25A, CDC25B, CDC26, CDC27, CDC45, CDC6, CDCA5, CDK2, CDK4, CDK7, CDKN1A, CDKN1B, CDT1, CKS1B, CUL1, DNA2, E2F1, E2F4, E2F5, ESCO1, ESCO2, FEN1, FZR1, GINS1, GINS2, GINS3, GINS4, GMNN, GSK3B, LIG1, LIN37, LIN52, LIN54, LIN9, MAX, MCM2, MCM3, MCM4, MCM5, MCM6, MCM7, MCM8, MNAT1, MYC, ORC1, ORC2, ORC3, ORC4, ORC5, ORC6, PCNA, PDS5A, PDS5B, POLA1, POLA2, POLD1, POLD2, POLD3, POLD4, POLE, POLE2, POLE3, POLE4, PRIM1, PRIM2, PSMA1, PSMA2, PSMA3, PSMA4, PSMA5, PSMA6, PSMA7, PSMB1, PSMB2, PSMB3, PSMB4, PSMB5, PSMB6, PSMB7, PSMC1, PSMC2, PSMC3, PSMC4, PSMC5, PSMC6, PSMD1, PSMD11, PSMD12, PSMD13, PSMD14, PSMD2, PSMD3, PSMD6, PSMD7, PSMD8, PTK6, RAD21, RB1, RBBP4, RBL2, RBX1, RFC1, RFC2, RFC3, RFC4, RFC5, RPA1, RPA2, RPA3, RPS27A, SEM1, SKP1, SKP2, SMC1A, SMC3, STAG1, STAG2, TFDP1, TFDP2, UBA52, UBB, UBC, UBE2C, UBE2D1, UBE2E1, UBE2S, WAPL, WEE1